MNXR173443: 1,4-beta-D-oligo-D-glucan:phosphate alpha-D-glucosyltransferase

Reaction: alpha-D-glucose 1-phosphate (MNXM1364214) = Cellulose (MNXM94643) + phosphate (MNXM9)
Not balanced or not checked.
EC numbers: 2.4.1.49 (cellodextrin phosphorylase)

The same reaction in each source database:
- ModelSEED rxn15556 (1,4-beta-D-oligo-D-glucan:phosphate alpha-D-glucosyltransferase; R06022): Phosphate + Cellulose = Glucose-1-phosphate
